KRT8P25 (Homo sapiens): relations recorded in Comparative Toxicogenomics Database

KRT8P25 is affected by aflatoxin B1 [PMID 22100608].